Pathway figure: Molecular mechanisms of plant-based foods in the alleviation of AFLD
Paper: Plant-Based Foods and Their Bioactive Compounds on Fatty Liver Disease: Effects, Mechanisms, and Clinical Application. Hang-Yu Li, et al. Oxid Med Cell Longev. 2021;2021:6621644. PMC7939748, F3
Automatic matches of the figure's words to Homo sapiens gene names (unchecked): TLR4, KEAP1, MYD88, FOXO1, CYP2E1, FAS, CASP3, BAX

Caption: The molecular mechanisms of plant-based foods in the alleviation of AFLD. The major molecular mechanisms include the promotion of ethanol metabolism and inhibition of apoptosis, hepatic steatosis, oxidative stress, inflammation, and gut dysbiosis. First of all, plant-based foods accelerated ethanol metabolism by increasing the activities of ALD and ALDH. Also, these plants inhibited apoptosis by activating the SIRT1 pathway. Moreover, they could alleviate hepatic steatosis by activating the AMPK-PPAR-α pathway and regulating lipid homeostasis-related genes (like HNF4A and PTP1B). Furthermore, the antioxidative effect of such plants was related to the upregulation of the Nrf2 pathway. Besides, edible plants ameliorated inflammation by inhibiting TLR4 and NF-κB pathways. Additionally, these plants attenuated gut dysbiosis by regulating the abundance of Bacteroides and Firmicutes. AMPK: adenosine 5′-monophosphate-activated protein kinase; ARE: Nrf2-antioxidant response element; CPT-1: carnitine palmitoyltransferase 1; CYP2E1: cytochrome P450 2E1; FAS: fatty acid synthase; IL-1β/6/8: interleukin-1β/6/8; NF-κB: nuclear factor kappa-B; Nrf2: nuclear factor erythroid 2-related factor 2; PPAR-α: peroxisome proliferator-activated receptor-α; ROS: reactive oxygen species; SOD: superoxide dismutase; SREBP-1c: sterol regulatory element-binding transcription factor 1c; TNF-α: tumor necrosis factor-α.
